Curated chemical-gene interactions, Comparative Toxicogenomics Database
Organism: Rattus norvegicus

The compound results in increased expression of mRNA:
- Acaca (PMID 33217375)

The compound results in decreased expression of mRNA:
- Irs1 (PMID 33217375)

The compound results in increased expression of protein:
- Lep (PMID 33217375)

Interactions in context:
- Ozone inhibits the reaction [the compound results in increased expression of ACACA mRNA] (PMID 33217375)
- [the compound co-treated with Ozone] results in increased expression of ACACB mRNA (PMID 33217375)
- the compound affects the reaction [Sodium Benzoate results in increased expression of ACHE mRNA] (PMID 38243570)
- [Piracetam co-treated with Rosuvastatin Calcium] inhibits the reaction [[Sodium Chloride, Dietary co-treated with Cholesterol, Dietary co-treated with the compound] results in increased activity of ACHE protein] (PMID 28441890)
- Rosuvastatin Calcium inhibits the reaction [[Sodium Chloride, Dietary co-treated with Cholesterol, Dietary co-treated with the compound] results in increased activity of ACHE protein] (PMID 28441890)
- [Sodium Chloride, Dietary co-treated with Cholesterol, Dietary co-treated with the compound] results in increased activity of ACHE protein (PMID 28441890)
- Metformin inhibits the reaction [[Streptozocin co-treated with the compound co-treated with Cholesterol] results in decreased phosphorylation of AKT1 protein] (PMID 31877369)
- Plant Extracts inhibits the reaction [[Streptozocin co-treated with the compound co-treated with Cholesterol] results in decreased phosphorylation of AKT1 protein] (PMID 31877369)
- [Streptozocin co-treated with the compound co-treated with Cholesterol] results in decreased phosphorylation of AKT1 protein (PMID 31877369)
- [the compound co-treated with Ozone] results in decreased expression of AKT2 mRNA (PMID 33217375)
- the compound inhibits the reaction [[APP protein co-treated with Dietary Fats] results in increased activity of GPT protein] (PMID 29729307)
- the compound inhibits the reaction [[APP protein co-treated with Dietary Fats] results in increased expression of CASP1 mRNA] (PMID 29729307)
- the compound inhibits the reaction [APP protein promotes the reaction [Dietary Fats results in increased expression of IL1B mRNA]] (PMID 29729307)
- the compound inhibits the reaction [APP protein promotes the reaction [Dietary Fats results in increased expression of NLRP3 mRNA]] (PMID 29729307)
- the compound inhibits the reaction [APP protein results in increased expression of CASP1 mRNA] (PMID 29729307)
- the compound inhibits the reaction [APP protein results in increased expression of IL1B mRNA] (PMID 29729307)
- the compound inhibits the reaction [APP protein results in increased expression of IL1B protein] (PMID 29729307)
- the compound inhibits the reaction [APP protein results in increased expression of NLRP3 mRNA] (PMID 29729307)
- the compound inhibits the reaction [Dietary Fats results in increased expression of CASP1 mRNA] (PMID 29729307)
- the compound inhibits the reaction [Sodium Benzoate results in decreased expression of CAT protein] (PMID 38243570)
- [the compound co-treated with Ozone] results in decreased expression of CRAT mRNA (PMID 33217375)
- the compound inhibits the reaction [Dietary Fats results in increased activity of GPT protein] (PMID 29729307)
- [the compound co-treated with Ozone] results in decreased expression of GSK3B mRNA (PMID 33217375)
- Metformin inhibits the reaction [[Streptozocin co-treated with the compound co-treated with Cholesterol] results in decreased phosphorylation of GSK3B protein] (PMID 31877369)
- Plant Extracts inhibits the reaction [[Streptozocin co-treated with the compound co-treated with Cholesterol] results in decreased phosphorylation of GSK3B protein] (PMID 31877369)
- [Streptozocin co-treated with the compound co-treated with Cholesterol] results in decreased phosphorylation of GSK3B protein (PMID 31877369)
- [the compound co-treated with Ozone] results in increased expression of IL1B mRNA (PMID 33217375)
- the compound inhibits the reaction [Dietary Fats results in increased expression of IL1B mRNA] (PMID 29729307)
- the compound inhibits the reaction [Dietary Fats results in increased expression of IL1B protein] (PMID 29729307)
- the compound inhibits the reaction [Sodium Benzoate results in increased expression of IL1B protein] (PMID 38243570)
- Metformin inhibits the reaction [[Streptozocin co-treated with the compound co-treated with Cholesterol] results in increased expression of INS1 protein] (PMID 31877369)
- Plant Extracts inhibits the reaction [[Streptozocin co-treated with the compound co-treated with Cholesterol] results in increased expression of INS1 protein] (PMID 31877369)
- [Streptozocin co-treated with the compound co-treated with Cholesterol] results in increased expression of INS1 protein (PMID 31877369)
- the compound promotes the reaction [Ozone results in decreased expression of IRS1 mRNA] (PMID 33217375)
- Ozone promotes the reaction [the compound results in increased expression of LEP protein] (PMID 33217375)
- [the compound co-treated with Ozone] results in decreased expression of MTOR mRNA (PMID 33217375)
- the compound inhibits the reaction [Sodium Benzoate results in decreased expression of NFE2L2 mRNA] (PMID 38243570)
- the compound affects the reaction [Sodium Benzoate results in increased expression of NFKB1 mRNA] (PMID 38243570)
- the compound inhibits the reaction [Dietary Fats results in increased expression of NLRP3 mRNA] (PMID 29729307)
- the compound affects the reaction [Ozone affects the expression of PPARGC1A mRNA] (PMID 33217375)
- [the compound co-treated with Ozone] results in increased expression of SERPINE1 mRNA (PMID 33217375)
- [the compound co-treated with Ozone] results in decreased expression of TLR4 mRNA (PMID 33217375)

Effects on cell and tissue processes:
- Piracetam inhibits the reaction [[[Sodium Chloride, Dietary co-treated with Cholesterol, Dietary co-treated with the compound] affects amyloid-beta metabolic process] which results in increased abundance of amyloid beta-protein (1-42)], in Serum (PMID 28441890)
- Piracetam inhibits the reaction [[[Sodium Chloride, Dietary co-treated with Cholesterol, Dietary co-treated with the compound] affects amyloid-beta metabolic process] which results in increased abundance of amyloid beta-protein (1-42)], in Brain (PMID 28441890)
- [Rosuvastatin Calcium co-treated with Piracetam] inhibits the reaction [[[Sodium Chloride, Dietary co-treated with Cholesterol, Dietary co-treated with the compound] affects amyloid-beta metabolic process] which results in increased abundance of amyloid beta-protein (1-42)], in Serum (PMID 28441890)
- [Rosuvastatin Calcium co-treated with Piracetam] inhibits the reaction [[[Sodium Chloride, Dietary co-treated with Cholesterol, Dietary co-treated with the compound] affects amyloid-beta metabolic process] which results in increased abundance of amyloid beta-protein (1-42)], in Brain (PMID 28441890)
- Rosuvastatin Calcium inhibits the reaction [[[Sodium Chloride, Dietary co-treated with Cholesterol, Dietary co-treated with the compound] affects amyloid-beta metabolic process] which results in increased abundance of amyloid beta-protein (1-42)], in Serum (PMID 28441890)
- Rosuvastatin Calcium inhibits the reaction [[[Sodium Chloride, Dietary co-treated with Cholesterol, Dietary co-treated with the compound] affects amyloid-beta metabolic process] which results in increased abundance of amyloid beta-protein (1-42)], in Brain (PMID 28441890)
- [Sodium Chloride, Dietary co-treated with Cholesterol, Dietary co-treated with the compound] affects amyloid-beta metabolic process, in Serum (PMID 28441890)
- [Sodium Chloride, Dietary co-treated with Cholesterol, Dietary co-treated with the compound] affects amyloid-beta metabolic process, in Brain (PMID 28441890)
- [[Sodium Chloride, Dietary co-treated with Cholesterol, Dietary co-treated with the compound] affects amyloid-beta metabolic process] which results in increased abundance of amyloid beta-protein (1-42), in Serum (PMID 28441890)
- [[Sodium Chloride, Dietary co-treated with Cholesterol, Dietary co-treated with the compound] affects amyloid-beta metabolic process] which results in increased abundance of amyloid beta-protein (1-42), in Brain (PMID 28441890)
- the compound inhibits the reaction [APP protein promotes the reaction [Dietary Fats results in increased cell death]], in CA1 Region, Hippocampal (PMID 29729307)
- the compound inhibits the reaction [APP protein results in increased cell death], in CA1 Region, Hippocampal (PMID 29729307)
- the compound inhibits the reaction [Dietary Fats promotes the reaction [APP protein results in increased cell death]], in CA1 Region, Hippocampal (PMID 29729307)
- the compound inhibits the reaction [Dietary Fats results in increased cell death], in CA1 Region, Hippocampal (PMID 29729307)
- the compound affects cholesterol metabolic process, in Serum (PMID 33217375)
- [the compound affects cholesterol metabolic process] which results in increased abundance of Cholesterol, in Serum (PMID 33217375)
- the compound inhibits the reaction [[Ozone affects cholesterol metabolic process] which results in increased abundance of Cholesterol, LDL], in Serum (PMID 33217375)
- Metformin inhibits the reaction [[[Streptozocin co-treated with the compound co-treated with Cholesterol] affects cholesterol metabolic process] which results in increased abundance of Cholesterol], in Plasma (PMID 31877369)
- Ozone promotes the reaction [[the compound affects cholesterol metabolic process] which results in increased abundance of Cholesterol], in Serum (PMID 33217375)
- Plant Extracts inhibits the reaction [[[Streptozocin co-treated with the compound co-treated with Cholesterol] affects cholesterol metabolic process] which results in increased abundance of Cholesterol], in Plasma (PMID 31877369)
- [Rosuvastatin Calcium co-treated with Piracetam] inhibits the reaction [[[Sodium Chloride, Dietary co-treated with Cholesterol, Dietary co-treated with the compound] affects cholesterol metabolic process] which results in increased abundance of Cholesterol], in Serum (PMID 28441890)
- Rosuvastatin Calcium inhibits the reaction [[[Sodium Chloride, Dietary co-treated with Cholesterol, Dietary co-treated with the compound] affects cholesterol metabolic process] which results in increased abundance of Cholesterol], in Serum (PMID 28441890)
- [Sodium Chloride, Dietary co-treated with Cholesterol, Dietary co-treated with the compound] affects cholesterol metabolic process, in Serum (PMID 28441890)
- [[Sodium Chloride, Dietary co-treated with Cholesterol, Dietary co-treated with the compound] affects cholesterol metabolic process] which results in increased abundance of Cholesterol, in Serum (PMID 28441890)
- [Streptozocin co-treated with the compound co-treated with Cholesterol] affects cholesterol metabolic process, in Plasma (PMID 31877369)
- [[Streptozocin co-treated with the compound co-treated with Cholesterol] affects cholesterol metabolic process] which results in increased abundance of Cholesterol, in Plasma (PMID 31877369)
- [Sodium Chloride, Dietary co-treated with Cholesterol, Dietary co-treated with the compound] results in decreased cognition (PMID 28441890)
- the compound affects fatty acid metabolic process, in Serum (PMID 33217375)
- [the compound affects fatty acid metabolic process] which results in increased abundance of Fatty Acids, in Serum (PMID 33217375)
- [Ozone co-treated with the compound] affects fatty acid metabolic process, in Serum (PMID 33217375)
- [[Ozone co-treated with the compound] affects fatty acid metabolic process] which results in increased abundance of Fatty Acids, in Serum (PMID 33217375)
- the compound affects feeding behavior (PMID 33217375)
- the compound inhibits the reaction [APP protein promotes the reaction [Dietary Fats results in decreased glutathione biosynthetic process]], in Hippocampus (PMID 29729307)
- the compound inhibits the reaction [Dietary Fats promotes the reaction [APP protein results in decreased glutathione biosynthetic process]], in Hippocampus (PMID 29729307)
- Metformin inhibits the reaction [[[Streptozocin co-treated with the compound co-treated with Cholesterol] affects glycogen metabolic process] which results in decreased abundance of Glycogen], in Liver (PMID 31877369)
- Plant Extracts inhibits the reaction [[[Streptozocin co-treated with the compound co-treated with Cholesterol] affects glycogen metabolic process] which results in decreased abundance of Glycogen], in Liver (PMID 31877369)
- [Streptozocin co-treated with the compound co-treated with Cholesterol] affects glycogen metabolic process, in Liver (PMID 31877369)
- [[Streptozocin co-treated with the compound co-treated with Cholesterol] affects glycogen metabolic process] which results in decreased abundance of Glycogen, in Liver (PMID 31877369)
- the compound inhibits the reaction [[APP protein co-treated with Dietary Fats] results in increased hydrogen peroxide biosynthetic process], in Hippocampus (PMID 29729307)
- the compound inhibits the reaction [APP protein results in increased hydrogen peroxide biosynthetic process], in Hippocampus (PMID 29729307)
- the compound inhibits the reaction [Dietary Fats results in increased hydrogen peroxide biosynthetic process], in Hippocampus (PMID 29729307)
- Metformin inhibits the reaction [[Streptozocin co-treated with the compound co-treated with Cholesterol] results in increased inflammatory response], in Liver (PMID 31877369)
- Plant Extracts inhibits the reaction [[Streptozocin co-treated with the compound co-treated with Cholesterol] results in increased inflammatory response], in Liver (PMID 31877369)
- [Streptozocin co-treated with the compound co-treated with Cholesterol] results in increased inflammatory response, in Liver (PMID 31877369)
- the compound inhibits the reaction [[APP protein co-treated with Dietary Fats] results in increased L-aspartate:2-oxoglutarate aminotransferase activity], in Serum (PMID 29729307)
- the compound inhibits the reaction [Dietary Fats results in increased L-aspartate:2-oxoglutarate aminotransferase activity], in Serum (PMID 29729307)
- the compound inhibits the reaction [APP protein promotes the reaction [Dietary Fats results in decreased learning]] (PMID 29729307)
- the compound inhibits the reaction [APP protein results in decreased learning] (PMID 29729307)
- the compound inhibits the reaction [Dietary Fats promotes the reaction [APP protein results in decreased learning]] (PMID 29729307)
- the compound inhibits the reaction [Dietary Fats results in decreased learning] (PMID 29729307)
- Piracetam inhibits the reaction [[Sodium Chloride, Dietary co-treated with Cholesterol, Dietary co-treated with the compound] results in decreased locomotion involved in locomotory behavior] (PMID 28441890)
- [Rosuvastatin Calcium co-treated with Piracetam] inhibits the reaction [[Sodium Chloride, Dietary co-treated with Cholesterol, Dietary co-treated with the compound] results in decreased locomotion involved in locomotory behavior] (PMID 28441890)
- Rosuvastatin Calcium inhibits the reaction [[Sodium Chloride, Dietary co-treated with Cholesterol, Dietary co-treated with the compound] results in decreased locomotion involved in locomotory behavior] (PMID 28441890)
- [Sodium Chloride, Dietary co-treated with Cholesterol, Dietary co-treated with the compound] results in decreased locomotion involved in locomotory behavior (PMID 28441890)
- [Vitamin E deficiency co-treated with the compound] results in increased membrane lipid catabolic process, in Liver (PMID 6650302)
- the compound inhibits the reaction [APP protein promotes the reaction [Dietary Fats results in decreased memory]] (PMID 29729307)
- the compound inhibits the reaction [Dietary Fats promotes the reaction [APP protein results in decreased memory]] (PMID 29729307)
- the compound inhibits the reaction [Dietary Fats results in decreased memory] (PMID 29729307)
- the compound affects the reaction [Sodium Benzoate results in decreased short-term memory] (PMID 38243570)
- the compound affects triglyceride metabolic process, in Serum (PMID 33217375)
- [the compound affects triglyceride metabolic process] which results in increased abundance of Triglycerides, in Serum (PMID 33217375)
- Metformin inhibits the reaction [[[Streptozocin co-treated with the compound co-treated with Cholesterol] affects triglyceride metabolic process] which results in increased abundance of Triglycerides], in Plasma (PMID 31877369)
- Plant Extracts inhibits the reaction [[[Streptozocin co-treated with the compound co-treated with Cholesterol] affects triglyceride metabolic process] which results in increased abundance of Triglycerides], in Plasma (PMID 31877369)
- [Streptozocin co-treated with the compound co-treated with Cholesterol] affects triglyceride metabolic process, in Plasma (PMID 31877369)
- [[Streptozocin co-treated with the compound co-treated with Cholesterol] affects triglyceride metabolic process] which results in increased abundance of Triglycerides, in Plasma (PMID 31877369)

Compound: Coconut Oil (MeSH D000074263)
